Relations of Homo sapiens 5alpha-androstane-3,17-dione in Recon X, through Pathway Commons
The pairs below are inferred automatically from reactions and complexes. Any citations are for those, not for the pair itself.

5alpha-androstane-3,17-dione is produced from 16alpha-hydroxydehydroepiandrosterone [PMID 11384872, 14643063]; androst-4-ene-3,17-dione [PMID 14643063]; androsterone [PMID 7650035, 14643063].
5alpha-androstane-3,17-dione is used to produce androsterone [PMID 7650035, 14643063].